Pentose and glucuronate interconversion in Edwardsiella ictaluri (strain 93-146)

Class: Carbohydrate metabolism

Member: Uronate isomerase, gene uxaC (NT01EI_0502), UniProt C5BH54, EC 5.3.1.12
  D-glucuronate = D-fructuronate [RHEA:13049]
  aldehydo-D-galacturonate = keto-D-tagaturonate [RHEA:27702]
  Evidence for the pathway: by sequence model
Member: Mannonate dehydratase, gene uxuA (NT01EI_2579), UniProt C5BG25, EC 4.2.1.8
  D-mannonate = 2-dehydro-3-deoxy-D-gluconate + H2O [RHEA:20097]
  Cofactors: Fe(2+), Mn(2+)
  Function: Catalyzes the dehydration of D-mannonate.
  Evidence for the pathway: by sequence model
